MPRIP (myosin phosphatase Rho interacting protein)
Signalling relations curated in SPIKE. Organism: Homo sapiens.

Upstream: MIR31 inhibits (-) MPRIP. Luciferase activity assay [Valastyan 2009, PMID 19524507]
Interacts with: MYL6B [PMID 14743216]; RAI14 [PMID 14743216]; FLNA [PMID 14743216]; BASP1 [PMID 14743216]; MAP3K3 [PMID 14743216]; C1QBP [PMID 14743216]; ITGA9 [PMID 14743216]; CLTC [PMID 14743216]; MYO1D [PMID 14743216]; MYO1C [PMID 14743216]; PPP1R12A [PMID 14743216, 16243315]; HSPA8 [PMID 14743216]; NONO [PMID 14743216]; CCT7 [PMID 14743216]; AIF1L [PMID 14743216]; HSPA9 [PMID 14743216]; TPM1 [PMID 14743216]; HSPA5 [PMID 14743216]; DAPK1 [PMID 14743216]; EEF1D [PMID 14743216]; DBN1 [PMID 14743216]; HSP90AA1 [PMID 14743216]; TUBA3C [PMID 14743216]; TTK [PMID 14743216]; HADH [PMID 14743216]
Interacts with: RPAIN (IP) [PMID 19524512]; SNAP91 [PMID 14743216]; SPTBN1 [PMID 14743216]; FADD (IP) [PMID 19524513]; MPRIP [PMID 14743216, 16243315]; MPRIP [PMID 14743216, 16243315]; ACTG1 [PMID 14743216]; RUVBL2 [PMID 14743216]; IQGAP1 [PMID 14743216]; CCT5 [PMID 14743216]; HSP90AB1 [PMID 14743216]; HNRNPA1 [PMID 14743216]; YWHAQ (IP) [PMID 15324660, 17353931]; RIPK3 (IP) [PMID 14743216]; SPECC1L [PMID 14743216]; SENP6 [PMID 14743216]; RPS27A [PMID 14743216]; AIFM1 [PMID 14743216]; TUBB [PMID 14743216]; SCIN [PMID 14743216]; TIMM50 [PMID 14743216]; PRKDC [PMID 14743216]; DDX3X [PMID 14743216]; PPP1R9B [PMID 14743216]; RUVBL1 [PMID 14743216]
Interacts with: HNRNPH1 [PMID 14743216]; PRDX1 [PMID 14743216]; DDX5 [PMID 14743216]; SFN [PMID 15778465]; SLC25A3 [PMID 14743216]; PPP1R12C (IP) [PMID 16243315]; SLC25A5 [PMID 14743216]; YWHAZ [PMID 15161933]; YWHAG (IP) [PMID 15324660, 17353931]; YWHAB (IP) [PMID 15324660, 17353931]; DNAJA1 [PMID 14743216]; GRB2 [PMID 12577067]; CCT2 [PMID 14743216]; GLUL [PMID 14743216]; EEF1A2 [PMID 14743216]